Transcription factor: ERF (ETS2 repressor factor)
Species: Homo sapiens
Database: TRRUST v2
Content: regulatory links found by sentence-based text mining and checked by hand

Repressed targets (3):
- ETS2 (ETS proto-oncogene 2, transcription factor): PMID 7588608
- UTRN (utrophin): PMID 17507653
- PRL (prolactin): PMID 9822660
